Reaction: 2-hydroxybenzoyl-CoA (MNXM1364304) [side 1] = 2-hydroxybenzoyl-CoA (MNXM1364304) [side 2]
Mass and charge balanced. Transport between compartments.
Compounds:
- 2-hydroxybenzoyl-CoA (MNXM1364304; chebi:67148), C28H36N7O18P3S, charge -4, SMILES CC(C)(COP(=O)([O-])OP(=O)([O-])OC[C@H]1O[C@@H](N2C=NC3=C2N=CN=C3N)[C@H](O)[C@@H]1OP(=O)([O-])[O-])[C@@H](O)C(=O)NCCC(=O)NCCSC(=O)C1=C(O)C=CC=C1

The same reaction in each source database:
- ModelSEED: 2-hydroxybenzoyl-CoA [inside] = 2-hydroxybenzoyl-CoA [outside]

Names: TR_met1112_c_p; TR_met1112_c_v

Source identifiers: ModelSEED rxn31898, ModelSEED rxn31900
MetaNetX MNXR180067
